A KEGG ortholog group

[Pathways]
* Nucleocytoplasmic transport (map03013)
* Amyotrophic lateral sclerosis (map05014)

[Diseases]
* Atrial fibrillation (H00731)

[Functional classification]
* KEGG Orthology (KO) > Brite Hierarchies > Protein families: genetic information processing > Messenger RNA biogenesis
* Messenger RNA biogenesis > Eukaryotic type > mRNA surveillance and transport factors > Transport factors > Nuclear pore complex

Name of this ortholog: nuclear pore complex protein Nup155
KEGG ortholog K14312
Symbol: NUP155, NUP170, NUP157

[Genes in model organisms]
* Homo sapiens (human): NUP155
* Mus musculus (house mouse): Nup155
* Drosophila melanogaster (fruit fly): Nup154
* Caenorhabditis elegans (nematode): npp-8
* Saccharomyces cerevisiae (budding yeast): NUP170, NUP157
* Arabidopsis thaliana (thale cress): NUP155
* Rattus norvegicus (rat): Nup155
* Danio rerio (zebrafish): nup155
* Schizosaccharomyces pombe (fission yeast): nup155
* Oryza sativa japonica (Japanese rice): 4340842

[Cross-references]
* COG: COG5308
* GO: 0017056
* TC: 1.I.1.1

[References]
* Franz C et al. Nup155 regulates nuclear envelope and nuclear pore complex formation in nematodes and vertebrates. EMBO J 24:3519-31 (2005) doi:10.1038/sj.emboj.7600825
* Iouk T et al. The yeast nuclear pore complex functionally interacts with components of the spindle assembly checkpoint. J Cell Biol 159:807-19 (2002) doi:10.1083/jcb.200205068
* Zhang X et al. Localization of a human nucleoporin 155 gene (NUP155) to the 5p13 region and cloning of its cDNA. Genomics 57:144-51 (1999) doi:10.1006/geno.1999.5741
